AP3B1 (Homo sapiens): relations recorded in Comparative Toxicogenomics Database

AP3B1 is affected by 17beta-estradiol [PMID 31646340]; aristolochic acid A [PMID 33212167]; arsenite(3-) [PMID 31646340]; benzo[a]pyrene [PMID 20064835, 27901495]; cadmium atom [PMID 31646340]; cannabidiol [PMID 34122009]; chloropicrin [PMID 26352163]; clozapine [PMID 34122009]; fonofos [PMID 22847954]; fulvestrant [PMID 31646340]; haloperidol [PMID 34122009]; ivermectin [PMID 32959892]; parathion [PMID 22847954]; ribonucleotide; terbufos [PMID 22847954]; tert-butyl hydroperoxide [PMID 15336504]; valproic acid [PMID 23179753, 24383497, 25979313].